Bordbar2011_MultiTissueType_MetabolicNetwork (BioModels MODEL1111070003): Exchange and demand reactions
Organism: Homo sapiens
180 reactions.

Boundary reactions, adipocyte_cytosol, enters the system: "triglyceride, human adipoctye".
Boundary reactions, myocyte_cytosol, enters the system: L-Alanine; L-Arginine; L-Asparagine; L-Aspartate; L-Glutamine; L-Glutamate; Glycine; L-Histidine; L-Isoleucine; L-Leucine; L-Lysine; L-Methionine; L-Phenylalanine; L-Proline; L-Serine; L-Threonine; L-Tyrosine; L-Valine.
Boundary reactions, blood, leaves the system: (R)-3-Hydroxybutanoate; Acetoacetate; D-Glucose; "heptadecenoate (C17:1, n-8)"; Sodium.
Boundary reactions, blood, closed by default: (S)-3-hydroxyisobutyrate; Acetate; L-Alanine; L-Arginine; L-Asparagine; L-Aspartate; Choline; "Cholesterol ester, hepatocyte"; Cholesterol; CO2; Creatine; L-Carnitine; Creatinine; L-Cysteine; "docosenoate (C22:1, n-9)"; "docosahexaenoate (C22:6, n-3)"; "docosapentaenoate (C22:5, n-3)"; "docosapentaenoate (C22:5, n-6)"; dodecanoate (C12:0); Eicosanoate (n-C20:0); "eicosenoate (C20:1, n-11)"; "eicosenoate (C20:1, n-9)"; "eicosapentaenoate (C20:5, n-3)"; "eicosatrienoate (C20:3, n-6)"; "eicosatrienoate (C20:3,n-9)"; "eicosatetraenoate (C20:4, n-3)"; "eicosatetraenoate (C20:4, n-6)"; Ethanol; Fe2+; D-Fructose; D-Galactose; L-Glutamine; L-Glutamate; Glycine; Glycerol; H+; H2O; Bicarbonate; hexadecanoate (n-C16:0); "hexadecenoate (C16:1, n-7)"; "hexadecenoate (C16:1, n-9)"; L-Histidine; heptadecanoate (C17:0); L-Isoleucine; D-Lactate; L-Lactate; L-Leucine; L-Lysine; D-Mannose; L-Methionine; Ammonium; O2; octadecanoate (n-C18:0); "octadecenoate (C18:1, n-5)"; "octadecenoate (C18:1, n-7)"; "octadecenoate (C18:1, n-9)"; "octadecatrienoate (C18:3, n-3)"; "octadecatrienoate (C18:3, n-6)"; "octadecadienoate (C18:2, n-6)"; "ocosatetraenoate (C22:4, n-6)"; L-Ornithine; L-Phenylalanine; Protoheme; Phosphate; (R)-Pantothenate; L-Proline; pentadecanoate (C15:0); Pyruvate; L-Serine; Sulfite; L-Threonine; L-Tryptophan; tetradecanoate (C14:0); "tetradecenoate (C14:1, n-5)"; "tetradecenoate (C14:1, n-7)"; L-Tyrosine; Urea; L-Valine.
Boundary reactions, extrasystem, leaves the system: (R)-3-Hydroxybutanoate; (S)-3-hydroxyisobutyrate; Acetoacetate; L-Alanine; L-Arginine; L-Asparagine; L-Aspartate; Choline; Cholesterol; L-Carnitine; Creatinine; L-Cysteine; "docosenoate (C22:1, n-9)"; "docosahexaenoate (C22:6, n-3)"; "docosapentaenoate (C22:5, n-3)"; "docosapentaenoate (C22:5, n-6)"; dodecanoate (C12:0); Eicosanoate (n-C20:0); "eicosenoate (C20:1, n-11)"; "eicosenoate (C20:1, n-9)"; "eicosapentaenoate (C20:5, n-3)"; "eicosatrienoate (C20:3, n-6)"; "eicosatrienoate (C20:3,n-9)"; "eicosatetraenoate (C20:4, n-3)"; "eicosatetraenoate (C20:4, n-6)"; Ethanol; D-Fructose; D-Glucose; L-Glutamine; L-Glutamate; Glycine; Glycerol; hexadecanoate (n-C16:0); "hexadecenoate (C16:1, n-7)"; "hexadecenoate (C16:1, n-9)"; L-Histidine; heptadecanoate (C17:0); "heptadecenoate (C17:1, n-8)"; L-Isoleucine; D-Lactate; L-Lactate; L-Leucine; L-Lysine; L-Methionine; octadecanoate (n-C18:0); "octadecenoate (C18:1, n-5)"; "octadecenoate (C18:1, n-7)"; "octadecenoate (C18:1, n-9)"; "octadecatrienoate (C18:3, n-3)"; "octadecatrienoate (C18:3, n-6)"; "octadecadienoate (C18:2, n-6)"; "ocosatetraenoate (C22:4, n-6)"; L-Ornithine; L-Phenylalanine; Protoheme; (R)-Pantothenate; L-Proline; pentadecanoate (C15:0); Pyruvate; L-Serine; L-Threonine; L-Tryptophan; tetradecanoate (C14:0); "tetradecenoate (C14:1, n-5)"; "tetradecenoate (C14:1, n-7)"; L-Tyrosine; Urea; L-Valine.
Boundary reactions, extrasystem, both ways: CO2; Fe2+; H+; H2O; Bicarbonate; Sodium; Ammonium; O2; Phosphate; Sulfite.